Cyclin-dependent kinase-like 4 (gene CDKL4, UniProt Q5MAI5, HMDBP09516, locus 2p22.1)

Organism: Homo sapiens
Type: enzyme
EC: 2.7.11.22
Location: Cytoplasm (Probable)
General function: Involved in protein kinase activity
Specific function: ATP + a protein = ADP + a phosphoprotein
Domains: Pkinase (PF00069)

Associated metabolites:
Adenosine triphosphate; ADP

Gene Ontology:
Function: protein serine/threonine kinase activity; protein kinase activity; atp binding; adenyl ribonucleotide binding; adenyl nucleotide binding; purine nucleoside binding; kinase activity; binding; catalytic activity; transferase activity; transferase activity, transferring phosphorus-containing groups; nucleoside binding
Process: cellular metabolic process; phosphorus metabolic process; phosphate metabolic process; metabolic process; phosphorylation; protein amino acid phosphorylation

References:
PMID 17344846